Organism: Deinococcus deserti (strain DSM 17065 / CIP 109153 / LMG 22923 / VCD115)

Sub-pathway: L-valine from pyruvate
Step 2 of 4: Ketol-acid reductoisomerase (NADP(+)), gene ilvC (Deide_16830), UniProt C1CWT7, EC 1.1.1.86
  (2R)-2,3-dihydroxy-3-methylbutanoate + NADP(+) = (2S)-2-acetolactate + NADPH + H(+) [RHEA:22068]
  (2R,3R)-2,3-dihydroxy-3-methylpentanoate + NADP(+) = (S)-2-ethyl-2-hydroxy-3-oxobutanoate + NADPH + H(+) [RHEA:13493]
  Cofactors: Mg(2+)
  Evidence for the pathway: by sequence model

Pathway: L-valine biosynthesis (amino-acid biosynthesis) in Deinococcus deserti (strain DSM 17065 / CIP 109153 / LMG 22923 / VCD115).
